Impact of the Deepwater Horizon Oil Spill upon Lung Health—Mouse Model-Based RNA-Seq Analyses
PMC7432840
